# PROK2 mutation
KEGG variant 60675v1, Homo sapiens
Type: Loss of function
Gene: PROK2  prokineticin-2 isoform a precursor

Variations
* mutations; OmimVar: 607002

Networks
* Hormone/cytokine signaling (nt06325)

Diseases
* Hypogonadotropic hypogonadism (H00255)

References
* Dode C and Rondard P. PROK2/PROKR2 Signaling and Kallmann Syndrome. Front Endocrinol (Lausanne) 4:19 (2013) doi:10.3389/fendo.2013.00019
* Abreu AP et al. The role of prokineticins in the pathogenesis of hypogonadotropic hypogonadism. Neuroendocrinology 91:283-90 (2010) doi:10.1159/000308880
* Cole LW et al. Mutations in prokineticin 2 and prokineticin receptor 2 genes in human gonadotrophin-releasing hormone deficiency: molecular genetics and clinical spectrum. J Clin Endocrinol Metab 93:3551-9 (2008) doi:10.1210/jc.2007-2654
* Chen J et al. Identification and pharmacological characterization of prokineticin 2 beta as a selective ligand for prokineticin receptor 1. Mol Pharmacol 67:2070-6 (2005) doi:10.1124/mol.105.011619
